Cocaine addiction
Signed signalling graph, receptors to effectors. Organism: Homo sapiens.
Genes (43): ADCY5, ATF2, ATF4, ATF6B, BDNF, CDK5, CDK5R1, CREB1, CREB3, CREB3L1, CREB3L2, CREB3L3, CREB3L4, CREB5, DLG4, DRD1, DRD2, FOSB, GNAI1, GNAI2, GNAI3, GNAS, GPSM1, GRIA2, GRIN1, GRIN2A, GRIN2B, GRIN2C, GRIN2D, GRIN3A, GRIN3B, GRM2, GRM3, JUN, NFKB1, PDYN, PPP1R1B, PRKACA, PRKACB, PRKACG, RELA, RGS9, SLC6A3

- JUN FOSB activates (+) CDK5 CDK5R1; NFKB1; GRIA2
- GRIA2 activates (+) Ligand-gated ion channel
- NFKB1 (any of NFKB1, RELA) activates (+) Apoptosis / Host-virus interaction
- CDK5 CDK5R1 activates (+) PPP1R1B; GRIN3A DLG4
- GRIN3A DLG4 (any of GRIN3A, GRIN3B, GRIN1, GRIN2A, GRIN2B, GRIN2C, GRIN2D, DLG4) activates (+) Ligand-gated ion channel / Exocytosis
- PPP1R1B inhibits (-) PRKACA
- dopamine activates (+) DRD2; DRD1
- DRD1 activates (+) GNAS
- GNAS activates (+) ADCY5
- DRD2 activates (+) GNAI1
- GNAI1 (any of GNAI1, GNAI2, GNAI3) inhibits (-) ADCY5
- L-glutamic acid activates (+) GRM2
- GRM2 (any of GRM2, GRM3) activates (+) GNAI1
- ADCY5 activates (+) 3',5'-cyclic AMP
- 3',5'-cyclic AMP activates (+) PRKACA
- PRKACA (any of PRKACA, PRKACB, PRKACG) activates (+) Angiogenesis
- GPSM1 inhibits (-) GNAI1
- RGS9 inhibits (-) GNAI1
- PRKACA (any of PRKACA, PRKACB, PRKACG) activates (+) CREB3
- CREB3 (any of CREB3, CREB1, ATF2, ATF6B, CREB3L4, ATF4, CREB3L2, CREB3L3, CREB3L1, CREB5) activates (+) PDYN; BDNF
- cocaine inhibits (-) SLC6A3
- SLC6A3 activates (+) Neurotransmitter transport
- dopamine activates (+) DRD1